MSH2: pathway-derived functional interactions
Reactome functional interaction network. Organism: Homo sapiens.

MSH2 acts on [catalysis, shared input] RPA1, RPA2, RPA3.
MSH2 is acted on by [expression control] CEBPB, EP300, FOXA1, TCF12, TP53.
MSH2 is functionally linked, without direction, to [same complex, shared input] EXO1, MLH1, MSH3, MSH6, PCNA, PMS2.